Relations of Homo sapiens MIR6852 in Comparative Toxicogenomics Database, through Pathway Commons

MIR6852 is affected by paracetamol [PMID 28545106].